MNXR157708: Galactolipid galactosyltransferase(18:1(9Z)/16:1(9Z))

Reaction: 1,2-Diacyl-sn-glycerol(20:5(5Z,8Z,11Z,14Z,17Z)/16:1(9Z)) (MNXM1091564) + Digalactosyldiacylglycerol (1-(9Z)-octadecenoyl,2-(9Z)-hexadecenoyl, 18:1(9Z)/16:1(9Z)) (MNXM146384) = 1,2-Diacyl-3-O-galactosyl-sn-glycerol(20:5(5Z,8Z,11Z,14Z,17Z)/16:1(9Z)) (MNXM1093378) + Monogalactosyldiacylglycerol (1-(9Z)-octadecenoyl,2-(9Z)-hexadecenoyl, 18:1(9Z)/16:1(9Z)) (MNXM147159)
Not balanced or not checked.
Compounds:
- 1,2-Diacyl-sn-glycerol(20:5(5Z,8Z,11Z,14Z,17Z)/16:1(9Z)) (MNXM1091564; biggM:12dgr205n31619Z)
- Digalactosyldiacylglycerol (1-(9Z)-octadecenoyl,2-(9Z)-hexadecenoyl, 18:1(9Z)/16:1(9Z)) (MNXM146384; biggM:dgdg1819Z1619Z)
- 1,2-Diacyl-3-O-galactosyl-sn-glycerol(20:5(5Z,8Z,11Z,14Z,17Z)/16:1(9Z)) (MNXM1093378; biggM:mgdg205n31619Z)
- Monogalactosyldiacylglycerol (1-(9Z)-octadecenoyl,2-(9Z)-hexadecenoyl, 18:1(9Z)/16:1(9Z)) (MNXM147159; biggM:mgdg1819Z1619Z)

The same reaction in each source database:
- BiGG GGGT_OLE_HDE_2_c (Galactolipid galactosyltransferase(18:1(9Z)/16:1(9Z))): Digalactosyldiacylglycerol (1-(9Z)-octadecenoyl,2-(9Z)-hexadecenoyl, 18:1(9Z)/16:1(9Z)) + 1,2-Diacyl-sn-glycerol(20:5(5Z,8Z,11Z,14Z,17Z)/16:1(9Z)) = Monogalactosyldiacylglycerol (1-(9Z)-octadecenoyl,2-(9Z)-hexadecenoyl, 18:1(9Z)/16:1(9Z)) + 1,2-Diacyl-3-O-galactosyl-sn-glycerol(20:5(5Z,8Z,11Z,14Z,17Z)/16:1(9Z))
- BiGG GGGT_OLE_HDE_8_h (Galactolipid galactosyltransferase(18:1(9Z)/16:1(9Z))): Digalactosyldiacylglycerol (1-(9Z)-octadecenoyl,2-(9Z)-hexadecenoyl, 18:1(9Z)/16:1(9Z)) + 1,2-Diacyl-sn-glycerol(20:5(5Z,8Z,11Z,14Z,17Z)/16:1(9Z)) = Monogalactosyldiacylglycerol (1-(9Z)-octadecenoyl,2-(9Z)-hexadecenoyl, 18:1(9Z)/16:1(9Z)) + 1,2-Diacyl-3-O-galactosyl-sn-glycerol(20:5(5Z,8Z,11Z,14Z,17Z)/16:1(9Z))
